TRNA modification in Francisella tularensis subsp. holarctica (strain OSU18)

Class: tRNA modification

Member: tRNA-cytidine(32) 2-sulfurtransferase 1, gene ttcA1 (FTH_0761), UniProt Q0BMI3, EC 2.8.1.-
  cytidine(32) in tRNA + S-sulfanyl-L-cysteinyl-[cysteine desulfurase] + AH2 + ATP => 2-thiocytidine(32) in tRNA + L-cysteinyl-[cysteine desulfurase] + A + AMP + diphosphate + H(+) [RHEA:57048]
  Cofactors: Mg(2+), [4Fe-4S] cluster
  Location: Cytoplasm
  Evidence for the pathway: by sequence model
Member: tRNA-cytidine(32) 2-sulfurtransferase 2, gene ttcA2 (FTH_1022), UniProt Q0BLX1, EC 2.8.1.-
  cytidine(32) in tRNA + S-sulfanyl-L-cysteinyl-[cysteine desulfurase] + AH2 + ATP => 2-thiocytidine(32) in tRNA + L-cysteinyl-[cysteine desulfurase] + A + AMP + diphosphate + H(+) [RHEA:57048]
  Cofactors: Mg(2+), [4Fe-4S] cluster
  Location: Cytoplasm
  Function: Catalyzes the ATP-dependent 2-thiolation of cytidine in position 32 of tRNA, to form 2-thiocytidine (s(2)C32). The sulfur atoms are provided by the cysteine/cysteine desulfurase (IscS) system.
  Evidence for the pathway: by sequence model
